RocR regulon
Bacillus pumilus SAFR-032, RegPrecise 3

Biological process: Arginine degradation; Ornithine degradation
Effector: Ornithine; L-citrulline
Regulator family: Fis
Regulator locus tag: BPUM_3061
Regulog: RocR - Bacillales
Regulator type: Transcription factor
Regulation mode: activator
Size: 3 genes in 2 operons
Method: comparative genomics reconstruction; positions are relative to the first gene's start codon

Regulated operons:
- rocR. Site: AGCAAAAT-(1)-TCTTTGCA at -89 (score 7.2). Genes: rocR (BPUM_3061): Transcriptional activator of arginine utilization, Fis family.
- rocD-rocC. Site: TGCAAAGA-(1)-ATTTTGCT at -137 (score 7.2). Genes: rocD (BPUM_3060): Ornithine aminotransferase (EC 2.6.1.13); rocC (BPUM_3059): Arginine/ornithine permease.
